A drug

Properties:
- Formula: C24H33NO3
- Exact mass: 383.2460
- Mol weight: 383.52

Efficacy:
- Antispasmodic

The drug described above: Denaverine (INN)
KEGG drug D07787

Comment:
- Chemical structure group: DG01241

Cross-references:
- CAS: 3579-62-2
- PubChem: 96024484
- LigandBox: D07787
- NIKKAJI: J8.172H
